# Daphnandrine
KEGG compound C09415

## Properties
  Formula: C36H38N2O6
  Exact mass: 594.2730
  Mol weight: 594.69

## Classification
  Phytochemical compounds > Alkaloids > Alkaloids derived from tyrosine > Isoquinoline alkaloids

## Cross-references
  CAS: 1183-76-2
  PubChem: 11606
  KNApSAcK: C00001843
  NIKKAJI: J7.303B
